Candidate Homo sapiens genes, from OCR of the figure and alias matching: OIP5-AS1, METTL14, ADAMTS8, EGFR

Caption: METTL14 regulates papillary thyroid carcinoma proliferation and migration/invasion through lncRNA OIP5-AS1-mediated miR-98/ADAMTS8 axis and EGFR, MEK/ERK signaling pathway.
Paper: METTL14 promotes tumorigenesis by regulating lncRNA OIP5-AS1/miR-98/ADAMTS8 signaling in papillary thyroid cancer. Xiaoping Zhang, et al. Cell Death Dis. 2021 Jun;12(6):617. PMC8206147, F8
Pathway figure: Schematic diagram of METTL14-mediated lncRNA OIP5-AS1 implicated in the Progression of PTC
